ESPL1 (extra spindle pole bodies homolog 1 (S. cerevisiae))
Signalling relations curated in SPIKE. Organism: Homo sapiens.

- Upstream: PTTG1 inhibits (-) ESPL1 [Castro 2005, PMID 15678131]
- Upstream: CDK1 inhibits (-) ESPL1 by physical interaction [Gorr 2005, PMID 15989971]
- Downstream: ESPL1 inhibits (-) Cohesin, acting on SMC1A [Amon 2001, PMID 11146641]
- Interacts with: PTTG1 (IP) [PMID 15880121]; CKS2 [PMID 15989971]